isocitrate lyase
EC 4.1.3.1
Class: Lyases > Carbon-carbon lyases > Oxo-acid-lyases
Systematic name: isocitrate glyoxylate-lyase (succinate-forming)
Also called: isocitrase; isocitritase; isocitratase; threo-Ds-isocitrate glyoxylate-lyase; isocitrate glyoxylate-lyase

## Reaction
  isocitrate = succinate + glyoxylate

## Reactions in KEGG
  Isocitrate <=> Succinate + Glyoxylate (R00479)

## Substrates
  isocitrate

## Products
  succinate; glyoxylate

## Pathways
  Glyoxylate and dicarboxylate metabolism (map00630)
  Metabolic pathways (map01100)
  Biosynthesis of secondary metabolites (map01110)
  Microbial metabolism in diverse environments (map01120)

## Comment
  The isomer of isocitrate involved is (1R,2S)-1-hydroxypropane-1,2,3-tricarboxylate [3].

## Orthologs
  isocitrate/methylisocitrate lyase (ICL, aceA, K01637): budding yeast ICL1, ICL2; Arabidopsis ICL; E. coli aceA

## History
  EC 4.1.3.1 created 1961

## References
  McFadden BA and Howes WV. Crystallisation and some properties of isocitrate lyase from Pseudomonas indigofera. J Biol Chem 238:1737-1742 (1963)
  SHIIO I et al. ISOCITRATE LYASE FROM PSEUDOMONAS INDIGOFERA. I. PREPARATION, AMINO ACID COMPOSITION AND MOLECULAR WEIGHT. Biochim Biophys Acta 96:114-22 (1965) PMID:14285253
  VICKERY HB. A suggested new nomenclature for the isomers of isocitric acid. J Biol Chem 237:1739-41 (1962) PMID:13925783
